mhqO to mhqP operon
Bacillus subtilis 168, SubtiWiki

Genes in order:
1. mhqO (BSU_05490): hydroquinone-specific dioxygenase
2. mhqP (BSU_05500): unknown

Repressed by: mhqR
Sigma factor: sigA, sigB
